Gkn1 (MGI:MGI:1913533)
Organism: Mus musculus
Type: Gene Ontology causal activity model

Annotated activities:
- Gkn1 has growth factor activity [PMID 12851218]
- Gkn1 acts causally upstream of or within positive regulation of cell population proliferation [PMID 12851218]
Other statements:
- Gkn1 (located in secretory granule (part of stomach mucosa; part of foveolar cell of stomach)) [PMID 12851218]